1-Nitro-7-hydroxy-8-glutathionyl-7,8-dihydronaphthalene
KEGG compound C14803

## Properties
Formula: C20H24N4O9S
Exact mass: 496.1264
Mol weight: 496.49

## Reactions
1-Nitronaphthalene-7,8-oxide + Glutathione <=> 1-Nitro-7-hydroxy-8-glutathionyl-7,8-dihydronaphthalene (R07023, EC 2.5.1.18)

## Pathways
Metabolism of xenobiotics by cytochrome P450 (map00980)

## Cross-references
PubChem: 17395801
ChEBI: 34103
J-GLOBAL: J2.789.435F
